Organism: Citrobacter koseri (strain ATCC BAA-895 / CDC 4225-83 / SGSC4696)

Sub-pathway: GMP from XMP (L-Gln route)
Step 1 of 1: GMP synthase [glutamine-hydrolyzing], gene guaA (CKO_00280), UniProt A8AD80, EC 6.3.5.2
  XMP + L-glutamine + ATP + H2O = GMP + L-glutamate + AMP + diphosphate + 2 H(+) [RHEA:11680]
  Evidence for the pathway: by sequence model

Pathway: GMP biosynthesis (purine metabolism) in Citrobacter koseri (strain ATCC BAA-895 / CDC 4225-83 / SGSC4696).
